Hsd3b6, hydroxy-delta-5-steroid dehydrogenase, 3 beta- and steroid delta-isomerase 6 (Rattus norvegicus)

Lipid-related gene in the LIPID MAPS Proteome Database (LMP012618). Gene ID 29632. UniProt Q62878.

Synonyms: Hsd3b1;
Alternate names: 3 beta-hydroxysteroid dehydrogenase/Delta 5-->4-isomerase type 4; 3-beta-HSD IV; 3 beta-hydroxysteroid dehydrogenase 6; hydroxysteroid dehydrogenase-6 delta<5>-3-beta; 3 beta-hydroxysteroid dehydrogenase/Delta 5-->4-isomerase type IV; Hydroxy-delta-5-steroid dehydrogenase 3 beta- and steroid delta-isomerase;
Map Location: 2q34
EC Number: 1.1.1.145
Summary: enzyme responsible for the production of progesterone as well as the precursors of androgens, estrogens, glucocorticoids and mineralcorticoids [RGD, Feb 2006]
Catalytic Activity: A 3-beta-hydroxy-Delta(5)-steroid + NAD(+) = a 3-oxo-Delta(5)-steroid + NADH.
Catalytic Activity: A 3-oxo-Delta(5)-steroid = a 3-oxo-Delta(4)- steroid.
Function: 3-beta-HSD is a bifunctional enzyme, that catalyzes the oxidative conversion of Delta(5)-ene-3-beta-hydroxy steroid, and the oxidative conversion of ketosteroids. The 3-beta-HSD enzymatic system plays a crucial role in the biosynthesis of all classes of hormonal steroids.
Pathway: Lipid metabolism; steroid biosynthesis.
Similarity: Belongs to the 3-beta-HSD family
Subcellular Location: Endoplasmic reticulum membrane; Single-pass membrane protein. Mitochondrion membrane; Single-pass membrane protein.
Tissue Specificity: Skin, placenta, also detectable in ovary and adrenal gland.
KEGG pathways: C19/C18-Steroid hormone biosynthesis, pregnenolone => androstenedione => estrone; Metabolic pathways; Ovarian steroidogenesis; Steroid hormone biosynthesis; Steroid hormone biosynthesis, cholesterol => prognenolone => progesterone
Reactome pathways: Androgen biosynthesis; Glucocorticoid biosynthesis; Metabolism; Metabolism of lipids and lipoproteins; Metabolism of steroid hormones and vitamin D; Mineralocorticoid biosynthesis
GO function: 3-beta-hydroxy-delta5-steroid dehydrogenase activity (IDA); isomerase activity (TAS); steroid delta-isomerase activity (IDA); testosterone dehydrogenase [NAD(P)] activity (TAS)
GO process: androgen biosynthetic process (IDA); C21-steroid hormone biosynthetic process (IDA); hippocampus development (IEP); Leydig cell differentiation (IEP); negative regulation of iron ion transport (IMP); response to cadmium ion (IEP); response to corticosterone (IEP); response to gonadotropin (IEP); response to lead ion (IEP)
GO component: endoplasmic reticulum (IEA); integral component of membrane (IEA); mitochondrion (IEA)
Domains: 3-beta hydroxysteroid dehydrogenase/isomerase; NAD(P)-binding domain